Organism: Mus musculus
Source: miRTarBase
Content: experimentally tested microRNA to target interactions; genes are those of the organism named

Weak evidence from HITS-CLIP聽, PMID 24038734 (2):
- Ankrd69 (ankyrin repeat domain 69)
- Tnfrsf10b (tumor necrosis factor receptor superfamily, member 10b)

microRNA: hsa-miR-3202
